# Nigericin
KEGG compound C11609

## Properties
* Formula: C40H68O11
* Exact mass: 724.4762
* Mol weight: 724.96

## Classification
* Lipids > PK  Polyketides > PK09 Polyether antibiotics

## Cross-references
* CAS: 28380-24-7
* PubChem: 13774
* ChEBI: 7569
* KNApSAcK: C00018750
* J-GLOBAL: J19.064K
